Pathway figure: KEGG “Cell Adhesion Molecules” pathwayKEGG “Cell Adhesion Molecules (Immune System section)” pathway highlighting the associated a) AC and b) VC contrast DEGs
Paper: Transcriptomic signatures of atheroresistance in the human atrium and ventricle highlight potential candidates for targeted atherosclerosis therapeutics. Paul A. Brown, et al. Biochem Biophys Rep. 2025 Jun;42(NA). PMC12004712, F9
Text mining of the figure suggests these Homo sapiens genes: APC, OCLN, ITGAM, ITGB2, ESAM, ITGAL, CDH5, TH, CD40, CD4, CD99, SELL, POLI, CD34, SELP, ALCAM, CD6, SELE, CD226, COIL, PVR, PTPRC, CD2, PTPRO, SPN

Caption: KEGG “Cell Adhesion Molecules” pathwayKEGG “Cell Adhesion Molecules (Immune System section)” pathway highlighting the associated a) AC and b) VC contrast DEGs. Shading = up- or down-regulation.KEGG = Kyoto Encyclopedia of Genes and Genomes; AC = atrium vs. coronary; VC = ventricle vs. coronary; DEGs = differentially expressed genes
